Regulog: YdfD/YisV - Staphylococcaceae
Species: Staphylococcaceae
Database: RegPrecise 3
Biological process: Metabolite transport
Regulator family: GntR/MocR
Regulator type: Transcription factor
Regulation mode: repressor (activator)
Genomes: Staphylococcus aureus subsp. aureus N315 (1 genes); Staphylococcus saprophyticus subsp. saprophyticus ATCC 15305 (1 genes); Staphylococcus carnosus subsp. carnosus TM300 (1 genes); Staphylococcus capitis SK14 (2 genes)
Most common sites: TGGATAG-(17)-TGGTTGT, TGGTTGG-(16)-TGGTGGG, TGGTTGG-(16)-TGGTAGG, TGGTTGG-(16)-TGGTAGT

Regulated gene orthologs, most conserved first:
- yisU (Hypothetical efflux transporter, LysE family): 3 of 4 genomes (SSP2040, Sca_0253, STACA0001_1860)
- ydfC (Permease of the drug/metabolite transporter (DMT) superfamily): 1 of 4 genomes (SA0103)
- desA (putative fatty acid desaturase): 1 of 4 genomes (STACA0001_1859)
